Text mining of the figure suggests these Homo sapiens genes: TNF, ATF2, STAT1, MAX, MYC, ATF1, SRF

Caption: Signaling pathway of MAPK under oxidative stress.
Paper: Research Progress on Oxidative Stress and Its Nutritional Regulation Strategies in Pigs. Yue Hao, et al. Animals (Basel). 2021 May;11(5):1384. PMC8152462, F4
Pathway figure: Research Progress on Oxidative Stress and Its Nutritional Regulation Strategies in Pigs
